A pathway curated in 3 organisms.

Sub-pathway: 4-hydroxybenzoate from 4-chlorobenzoate
Step 2 of 3:
- 4-chlorobenzoate--CoA ligase (EC 6.2.1.33), 3 proteins: 4-chlorobenzoate + ATP + CoA = 4-chlorobenzoyl-CoA + AMP + diphosphate
- 4-chlorobenzoyl coenzyme A dehalogenase-1 (EC 3.8.1.7), 1 protein: 4-chlorobenzoyl-CoA + H2O = 4-hydroxybenzoyl-CoA + chloride + H(+)
- 4-chlorobenzoyl coenzyme A dehalogenase-2 (EC 3.8.1.7), 1 protein: 4-chlorobenzoyl-CoA + H2O = 4-hydroxybenzoyl-CoA + chloride + H(+)
- 4-chlorobenzoyl coenzyme A dehalogenase (EC 3.8.1.7), 1 protein: 4-chlorobenzoyl-CoA + H2O = 4-hydroxybenzoyl-CoA + chloride + H(+)
Step 3 of 3:
- 4-hydroxybenzoyl-CoA thioesterase (EC 3.1.2.23), 3 proteins: 4-hydroxybenzoyl-CoA + H2O = 4-hydroxybenzoate + CoA + H(+)

Pathway: 4-chlorobenzoate degradation (xenobiotic degradation).
